Caption: Dysregulated gene expression networks in lung and blood with COVID-19. (A,B) show pathways associated with SARS-CoV-2 infection and disease severity in lung and blood DCs separately. Each node in network is a pie plot showing three comparisons, including mild vs healthy (top right), severe vs healthy (bottom), and severe vs mild (top left). Node size corresponds to the number of genes in dataset within the pathway. Color intensity inner the node corresponds to the significance of the pathway for this dataset (red is for positive effect; blue is for negative effect, darker indicates larger effects). Orange outer circles show the overlapping pathways found in lung and blood DCs, while blue outer circles show the uniquely detected pathways. Edge weight corresponds to the number of genes found in both connected pathways. Venn diagrams show the distribution of genes with more than 2 folds alterations which were detected from above three comparisons in each dataset. (C) shows STRING networks of changed genes in lung DCs in severe COVID-19 cases compared to healthy (left) and mild cases (right). The intensity of filling color corresponds to the log2 fold-of-change of the gene expression (red is for positive effect; blue is for negative effect).
Paper: SARS-CoV-2 Impairs Dendritic Cells and Regulates DC-SIGN Gene Expression in Tissues. Guoshuai Cai, et al. Int J Mol Sci. 2021 Sep;22(17):9228. PMC8431536, F4
Pathway figure: SARS-CoV-2 Impairs Dendritic Cells and Regulates DC-SIGN Gene Expression in Tissues
